beta-carotene biosynthesis (MetaCyc pathway; reactions matched in BKMS-react)

- lycopene beta-cyclase (EC 5.5.1.19) [Arabidopsis thaliana LCY1]: lycopene = gamma-carotene
   note: lycopene cyclase (see R03824); This enzyme catalyzes two reactions:  |FRAME: RXN1F-150|  |FRAME: RXN1F-151|  Requires NAD(P)H. Also acts on neurosporene to give β-zeacarotene. The hydrogen introduced at C-2 is from water not NAD(P)H.; natural substrates
   ids: KEGG R05341; MetaCyc RXN1F-150; BRENDA BS417227
- lycopene beta-cyclase (EC 5.5.1.19) [Arabidopsis thaliana LCY1]: gamma-carotene = beta-carotene
   note: lycopene cyclase (see R05341); This enzyme catalyzes two reactions:  |FRAME: RXN1F-150|  |FRAME: RXN1F-151|  Requires NAD(P)H. Also acts on neurosporene to give β-zeacarotene. The hydrogen introduced at C-2 is from water not NAD(P)H.; natural substrates
   ids: KEGG R03824; MetaCyc RXN1F-151; BRENDA BS427448
Gene names in square brackets are Swiss-Prot proteins with that EC number.